Caption: Proposed dual role of LRP in Aβ metabolism. Association of Aβ with LRP ligands (apoE, α2M*, or lactoferrin) results in rapid LRP-mediated endocytosis of the complex. On the other hand, association of APP isoforms containing KPI domains (APPKPI) leads to increased Aβ generation and deposition. In AD, the catabolic pathway may be impaired by decreased levels of LRP at clearance sites (perhaps neurons or sites along the capillary membranes), while Aβ generation may be enhanced by upregulation of LRP in activated glia found in the AD brain.
Paper: LRP in Alzheimer’s disease: friend or foe?. Paula G. Ulery, et al. J Clin Invest. 2000 Nov 1;106(9):1077-1079. PMC301424, F1
Pathway figure: Proposed dual role of LRP in AB metabolism
